Drug group: Naproxen
KEGG drug group DG00455

[Class]
- Anti-inflammatory
- DG01504  Nonsteroidal anti-inflammatory drug (NSAID)
- DG01908  Anti-inflammatory drug, propionic acid derivative

[Members]
- D00118  Naproxen (JP19/USP/INN)  <JP/US>
- D00970  Naproxen sodium (USP)  <US>
- D10017  Naproxen etemesil (USAN)

[Comment]
- ATC code: G02CC02 M01AE02 M02AA12
